MNXR105454: Postulated transport reaction

Reaction: FADH2 (MNXM1105762) [side 1] + FAD (MNXM1364149) [side 2] = FADH2 (MNXM1105762) [side 2] + FAD (MNXM1364149) [side 1]
Mass and charge balanced. Transport between compartments.
Compounds:
- FADH2 (MNXM1105762; chebi:58307), C27H33N9O15P2, charge -2, SMILES CC1=CC2=C(C=C1C)N(C[C@H](O)[C@H](O)[C@H](O)COP(=O)([O-])OP(=O)([O-])OC[C@H]1O[C@@H](N3C=NC4=C3N=CN=C4N)[C@H](O)[C@@H]1O)C1=C(N2)C(=O)NC(=O)N1
- FAD (MNXM1364149; chebi:57692), C27H33N9O15P2, charge 0, SMILES CC1=CC2=C(C=C1C)N(C[C@H](O)[C@H](O)[C@H](O)COP(=O)(O)OP(=O)(O)OC[C@H]1O[C@@H](N3C=NC4=C3N=CN=C4N)[C@H](O)[C@@H]1O)C1=NC(=O)NC(=O)C1=N2

The same reaction in each source database:
- BiGG r1290 (Postulated transport reaction): Flavin adenine dinucleotide reduced [cytosol] + Flavin adenine dinucleotide oxidized [mitochondrion] = Flavin adenine dinucleotide oxidized [cytosol] + Flavin adenine dinucleotide reduced [mitochondrion]
- VMH r1290: Flavin adenine dinucleotide reduced [mitochondrion] + Flavin adenine dinucleotide oxidized [cytosol] => Flavin adenine dinucleotide oxidized [mitochondrion] + Flavin adenine dinucleotide reduced [cytosol]
